Automatic matches of the figure's words to Homo sapiens gene names (unchecked): SOS1, GRB2, SOS2, PTEN, RHEB, PDK1, TSC2, TSC1, WEE1, ILK, CDK4, AURKA

Caption: Numerous direct inhibitors have been developed to target mutant RAS proteins, either in their inactive, GDP-bound state (‘KRAS-off inhibitors’) or in their active, GTP-bound state (‘RAS-on inhibitors’). Many of these inhibitors are being evaluated in clinical trials. The RAS signalling pathway has many upstream and downstream mediators, which are attractive targets for combination therapies with RAS inhibitors to improve antitumour responses and to mitigate intrinsic and acquired resistance; agents that have been combined with direct KRAS inhibitors in preclinical or clinical studies are listed. Therapeutic cancer vaccines against mutant RAS epitopes and small interfering RNA (siRNA)-based approaches that target oncogenic RAS isoforms are also under ongoing development. ILK, integrin-linked kinase; mTORC2, mTOR complex 2; PI3K, phosphatidylinositol 3-kinase; RTK, receptor tyrosine kinase.
Paper: The current state of the art and future trends in RAS-targeted cancer therapies. Salman R. Punekar, et al. Nat Rev Clin Oncol. 2022 Aug 26 ;19(10):637-655. PMC9412785, F1
Pathway figure: RAS signalling pathway and therapeutic approaches to target this pathway in cancer
